Abcg2 mouse PMID:30042379
GO-CAM causal activity model. Organism: Mus musculus.

Activities:
1. activity of Abcg2 [PMID 30042379]
   is causally upstream of or within step 2 (sulfate transmembrane transport) [PMID 30042379]

2. sulfate transmembrane transport
   input: indoxyl sulfate [PMID 30042379]

3. activity of Abcg2 [PMID 30042379]
   is causally upstream of or within step 4 (sulfite export across plasma membrane) [PMID 30042379]

4. sulfite export across plasma membrane
   input: indoxyl sulfate [PMID 30042379]

5. activity of Abcg2 [PMID 30042379]
   is causally upstream of or within step 6 (toxin metabolic process) [PMID 30042379]

6. toxin metabolic process
   input: indoxyl sulfate [PMID 30042379]

7. ABC-type sulfate transporter activity, enabled by Abcg2 [PMID 30042379]
   input: indoxyl sulfate [PMID 30042379]

Gene products: Abcg2